Organism: Bacillus subtilis 168
Source: SubtiWiki functional category

Genes and their functions:
- kapD (BSU_31470): regulation of sporulation initiation
   product: 3'-exoribonuclease, inhibitor of the kinA pathway to sporulation
   reaction: RNA degradation, e.g. the sigK mRNA [PMID 39817517]
   localization: assembles onto the surface of the developing spore [PMID 39817517]; cytoplasm (Homogeneous) [PMID 16479537]
- nrnA (BSU_29250): processing of short RNA substrates
   product: oligoribonuclease (nanoRNase), 3,5-bisphosphate nucleotidase
   EC: 3.1.3.7
   reaction: oligoribonuclease (nanoRNAse), 3',5'-bisphosphate nucleotidase [PMID 17586819]; hydrolyzes oligo(deoxy)ribonucleotides in a 5' 3' direction [PMID 28894100, 21087930]; hydrolyzes nano-RNAs in a 3' 5' direction [PMID 28894100]; degradation of pGpG derived from c-di-GMP [PMID 30249708]; adenosine 3',5'-bisphosphate + H2O => AMP + phosphate (according to UniProt)
   cofactors: Mn2+ [PMID 28894100]
   localization: Cytoplasm (Homogeneous) [PMID 16479537]
- nrnB (BSU_18200): degradation of RNA oligonucleotides
   product: sporulation-specific 3′-5′ exonuclease
   reaction: degradation of RNA (both oligonucleotides and longer RNAs) (3′-5′ exonuclease activity) [PMID 37650646, 19553197]; degradation of pGpG derived from c-di-GMP [PMID 30249708]
- pnpA (BSU_16690): DNA repair, competence development, RNA degradation
   product: polynucleotide phosphorylase (PNPase)
   EC: 2.7.7.8
   reaction: 3'-5' exoribonuclease, RNase; PNPase degrades the trp mRNA from RNA-TRAP complex; degradation of the slrA mRNA from the 3' end, through the rho-dependent terminator [PMID 26857544]; involved in double-strand break (DSB) repair via homologous recombination (HR) or non-homologous end-joining (NHEJ) [PMID 21859751]; degrades ssDNA (3' - 5') (stimulated by recA, inhibited by ssbA) [PMID 21859751]; can polymerize ssDNA at a free 3' OH end, stimulated by recN [PMID 21859751]; phosphate + RNA(n+1) => ribonucleoside 5'-diphosphate + RNA(n) (according to UniProt)
   localization: cytoplasm (homogeneous) [PMID 27708634]
- rnjA (BSU_14530): RNA processing
   product: RNase J1
   reaction: endonuclease and 5'-3' exonuclease; degrades SR5 and  gapA RNAs [PMID 27449348]; degrades yflS mRNA [PMID 28436820]; resolves stalled transcription complexes by a “torpedo” mechanism, whereby RNase J1 degrades the nascent RNA and causes the transcription complex to disassemble upon collision with RNA polymerase [PMID 31840842]; maturation of bsrA and bsrB RNAs [PMID 37369528]
   effectors: initeraction with gapA-sr1 stimulates activity [PMID 27449348]; a NAD-cap stabilizes RNA against exonucleolytic attack by RNase J1 [PMID 30110644]
   localization: cytoplasm, colocalizes with the ribosomes [PMID 27708634]
- rnr (BSU_33610): nonspecific degradation of rRNA
   product: exoribonuclease RNase R (EC 3.1.-.-)
   reaction: 3'-5'-exoribonuclease; Exonucleolytic cleavage in the 3'- to 5'-direction to yield nucleoside 5'-phosphates (according to UniProt)
- rph (BSU_28370): 3-5 exoribonuclease
   product: RNase PH (EC 2.7.7.56)
   EC: 2.7.7.56
   reaction: major player in the exonucleolytic maturation of CCA-containing tRNA precursors [PMID 15983136]; responsible for endonucleolytic cleavage of scRNA (scr) [PMID 17576666]; phosphate + tRNA(n+1) => ribonucleoside 5'-diphosphate + tRNA(n) (according to UniProt)
- yhaM (BSU_09930): RNA degradation
   product: 3′-deoxyribonuclease
   reaction: degradation of incoming ssDNA [PMID 40421801]
   localization: cytoplasm, with formation of foci [PMID 40421801, 16479537]

The category is: Exoribonucleases

Parent categories: Information processing > RNA synthesis and degradation > RNases
